Raloxifene Hydrochloride
Sus scrofa, Comparative Toxicogenomics Database, MeSH D020849

Raloxifene Hydrochloride affects the expression of protein:
- ESR1, ESR2 (PMID 15653758)
- F3, SELP (PMID 15964915)

Raloxifene Hydrochloride results in decreased phosphorylation of protein:
- AKT1, EIF4EBP1 (PMID 17348974)

Raloxifene Hydrochloride results in increased expression of protein:
- CAV1 (PMID 16680078)
- TNFRSF11B (PMID 15713688)

Raloxifene Hydrochloride metabolite binds to protein:
- ESR1 (PMID 16790557)

Raloxifene Hydrochloride results in decreased expression of protein alternative form:
- ESR1 (PMID 17348974)

Raloxifene Hydrochloride affects the secretion of protein:
- MMP2 (PMID 15653758)

Raloxifene Hydrochloride affects the expression of mRNA:
- NOS3 (PMID 15653758)

Raloxifene Hydrochloride results in decreased expression of protein:
- NOS3 (PMID 16680078)

Raloxifene Hydrochloride results in increased phosphorylation of protein:
- NOS3 (PMID 16680078)

Interactions in context:
- Fulvestrant inhibits the reaction [Raloxifene Hydrochloride results in increased phosphorylation of NOS3 protein] (PMID 17618301)
- Raloxifene Hydrochloride affects the secretion of [PDGFB protein binds to PDGFB protein] (PMID 15653758)
